A biosynthetic gene cluster
Organism: Streptomyces specialis GW41-1564 (NCBI taxon 498367)
Biosynthetic class: ribosomal, RiPP (RiPP type Lasso peptide; precursor peptide WP_104530897.1, core CLGVGSCVDFAGCGYAVVCFW; other crosslink between residues 1 and 13 (disulfide bond); other crosslink between residues 7 and 19 (disulfide bond))
Locus: GCA_001493375.1, positions 81311-93819. Evidence linking the locus to the compound: Homology-based prediction [doi:10.1016/j.bmc.2018.11.007]
Annotation: completeness unknown, quality high, entry retired (Invalid locus information GCA_001493375.1).

Annotated genes
- WP_104530897.1: precursor

References: doi:10.1016/j.bmc.2018.11.007

This cluster makes Specialicin (MIBiG BGC0003061).

Compounds
- Specialicin: C97H132N22O25S4, 2132.8617 Da; class Macrocyclic; moieties Disulfide bridge; SMILES O=C(N[C@@H](CC(C)C)C(NCC(N[C@@H](C(C)C)C(NCC(N[C@@H](CO)C(N[C@@H](CSSC[C@@H](C(N[C@@H](CC1=CC=CC=C1)C(N[C@H](CC2=CNC3=CC=CC=C23)C(O)=O)=O)=O)NC4=O)C(N[C@@H](C(C)C)C(N[C@@H](C5)C(N[C@@H](CC6=CC=CC=C6)C(N[C@@H](C)C(NC7)=O)=O)=O)=O)=O)=O)=O)=O)=O)=O)[C@H](CSSC[C@@H](C(NCC(N[C@@H](CC8=CC=C(C=C8)O)C(N[C@@H](C)C(N[C@@H](C(C)C)C(N[C@H]4C(C)C)=O)=O)=O)=O)=O)NC7=O)NC5=O; bioactivity: anti-Gram-positive at 8.0 µg/mL, anti-Gram-negative at 32.0 µg/mL, antiviral at 7.2 micromolar; structure evidence: NMR [doi:10.1016/j.bmc.2018.11.007]; Mass spectrometry [doi:10.1016/j.bmc.2018.11.007]; Chemical derivatisation [doi:10.1016/j.bmc.2018.11.007]